Organism: Homo sapiens

Regulation collected from pathway and interaction resources:
- FOXP3 (Forkhead box protein P3) regulates transcription of [this gene product] [HTRIdb; PMID 20554955]

Intercellular roles and location: intracellular

Target: TRMO
Identifier: Q9BU70
Protein name: tRNA (adenine(37)-N6)-methyltransferase